MSTN (myostatin)
Signalling relations curated in SPIKE. Organism: Homo sapiens.

- Interacts with: TCAP (IP) [PMID 16713569]